# IRAK1 (interleukin 1 receptor associated kinase 1)

Organism: Homo sapiens
Source: iPTMnet

Substrates (phosphorylation sites) (6):
- GLIPR2 (GLI pathogenesis related 2): S58 (RLIMS-P); S58 (SIGNOR); PMID 26678074, 25544559
- IRAK1 (interleukin 1 receptor associated kinase 1): S376 (HPRD); T387 (HPRD); T66 (HPRD); T209 (neXtProt); T209 (SIGNOR); T387 (SIGNOR); PMID 11960013, 12138165, 14625308
- IRAK3 (interleukin 1 receptor associated kinase 3): S110 (UniProt); PMID 29686383
- PELI1 (pellino E3 ubiquitin protein ligase 1): S293 (SIGNOR); S76 (SIGNOR); S78 (SIGNOR); S82 (SIGNOR); T288 (SIGNOR); T86 (SIGNOR); PMID 12496252
- STAT3 (signal transducer and activator of transcription 3): S727 (SIGNOR); S727 (UniProt); PMID 15465816, 12763138
- TIRAP (TIR domain containing adaptor protein): T28 (neXtProt); PMID 20400509
